hydrazine dehydrogenase
KEGG ortholog K20935
Symbol: hdh
EC: 1.7.2.8

## Reactions catalysed
- Hydrazine + 4 Ferricytochrome c <=> Nitrogen + 4 Ferrocytochrome c (R07174)

## Pathways
- Nitrogen metabolism (map00910)
- Metabolic pathways (map01100)
- Microbial metabolism in diverse environments (map01120)
- Nitrogen cycle (map01310)

## Modules
- Anammox, nitrite + ammonia => nitrogen (M00973)
- Nitrogen cycle (M01069)

## Functional classification
- Enzymes > 1. Oxidoreductases > 1.7  Acting on other nitrogenous compounds as donors > 1.7.2  With a cytochrome as acceptor > 1.7.2.8  hydrazine dehydrogenase

## Cross-references
- RN: R07174

## References
- Kartal B et al. Molecular mechanism of anaerobic ammonium oxidation. Nature 479:127-30 (2011) PMID:21964329
